Organism: Homo sapiens

Regulation collected from pathway and interaction resources:
Binding partners, no direction known: TEX11 [HuRI, IntAct; PMID 30886144, 32296183]

Target: CCDC198
Identifier: E9PSE9